Pathway figure: Wnt/B‐catenin signaling: Structure, assembly and endocytosis of the signalosome
Paper: Wnt/β‐catenin signaling: Structure, assembly and endocytosis of the signalosome. Gabriele Colozza, et al. Dev Growth Differ. 2021 Apr;63(3):199-218. PMC8251975, F4

Caption: Endocytosis regulates Wnt signaling. Upon activation of the Wnt pathway, the signalosome (formed by the ligand–receptor complex, and associated proteins) is rapidly internalized through caveolar endocytosis. Early endosome (EE) vesicles containing the signalosome fuse and mature into multivesicular bodies (MVB), dragging GSK3 and Axin into the intraluminal vesicles of the MVB. Several endosomal proteins, such as the ESCRT machinery (including HRS and VPS4), are required for this process. Prmt1 and arginine methylation are also key regulators of GSK3 sequestration into MVBs. On the other hand, endocytosis can also be utilized to dampen Wnt signal. An example is Dkk1 binding to Lrp6 and the transmembrane protein Kremen, which promote Lrp6 clearance from the plasma membrane through clathrin‐mediated endocytosis. Wnt can also mediate nutrient uptake, by regulating macropinocytosis. GSK3 and Axin normally repress micropinocytosis; however, when Wnt signaling is turned on, their sequestration into MVBs allows for sustained macropinocytic activity
